CARS1P2 (Homo sapiens): relations recorded in Comparative Toxicogenomics Database

CARS1P2 is affected by S-(1,2-dichlorovinyl)-L-cysteine [PMID 35811015]; lipopolysaccharide [PMID 35811015].